Organism: Cereibacter sphaeroides (strain ATCC 17025 / ATH 2.4.3) (Rhodobacter sphaeroides)

Member: Ubiquinone/menaquinone biosynthesis C-methyltransferase UbiE, gene ubiE (Rsph17025_2593), UniProt A4WVR7, EC 2.1.1.163, 2.1.1.201
  a 2-demethylmenaquinol + S-adenosyl-L-methionine = a menaquinol + S-adenosyl-L-homocysteine + H(+) [RHEA:42640]
  a 2-methoxy-6-(all-trans-polyprenyl)benzene-1,4-diol + S-adenosyl-L-methionine = a 5-methoxy-2-methyl-3-(all-trans-polyprenyl)benzene-1,4-diol + S-adenosyl-L-homocysteine + H(+) [RHEA:28286]
  Function: Methyltransferase required for the conversion of demethylmenaquinol (DMKH2) to menaquinol (MKH2) and the conversion of 2-polyprenyl-6-methoxy-1,4-benzoquinol (DDMQH2) to 2-polyprenyl-3-methyl-6-methoxy-1,4-benzoquinol (DMQH2).
  Evidence for the pathway: by sequence model
Member: Ubiquinone biosynthesis O-methyltransferase, gene ubiG (Rsph17025_2768), UniProt A4WW91, EC 2.1.1.222, 2.1.1.64
  a 3-demethylubiquinol + S-adenosyl-L-methionine = a ubiquinol + S-adenosyl-L-homocysteine + H(+) [RHEA:44380]
  a 3-(all-trans-polyprenyl)benzene-1,2-diol + S-adenosyl-L-methionine = a 2-methoxy-6-(all-trans-polyprenyl)phenol + S-adenosyl-L-homocysteine + H(+) [RHEA:31411]
  Function: O-methyltransferase that catalyzes the 2 O-methylation steps in the ubiquinone biosynthetic pathway.
  Evidence for the pathway: by sequence model

Pathway: ubiquinone biosynthesis (cofactor biosynthesis) in Cereibacter sphaeroides (strain ATCC 17025 / ATH 2.4.3) (Rhodobacter sphaeroides).
